Antagonism, Thyroid Receptor leads to Hypomyelination
Key event relationship 3193, AOP-Wiki
Upstream event: Antagonism, Thyroid Receptor
Downstream event: Hypomyelination

Part of:
- Reduced oligodendrocyte differentiation during neurodevelopment leading to impaired learning and memory (AOP 525)